Organism: Homo sapiens

Regulation collected from pathway and interaction resources:
EFNB2 (Ephrin-B2) acts on [this gene product] [Cellinker; PMID 32589946]
Signalling regulators without a cited paper, each activates [this gene product]: HLA-A, HLA-B, HLA-C, HLA-E, HLA-F, HLA-G [Wang]

Intercellular roles and location: cell adhesion, cell surface, extracellular, plasma membrane, plasma membrane transmembrane, receptor, transmembrane, transmembrane predicted

Target: KIR2DS3
Identifier: Q14952
Protein name: Killer cell immunoglobulin-like receptor 2DS3